GDP-L-fucose + nLc6Cer <=> GDP + V3Fuc-nLc6Cer
KEGG reaction R06038

Equation
GDP-L-fucose + nLc6Cer <=> GDP + V3Fuc-nLc6Cer

Pathways
- Glycosphingolipid biosynthesis - lacto and neolacto series (map00601)

Enzymes
- 4-galactosyl-N-acetylglucosaminide 3-alpha-L-fucosyltransferase (EC 2.4.1.152)
- 3-galactosyl-N-acetylglucosaminide 4-alpha-L-fucosyltransferase (EC 2.4.1.65)
- (EC 2.4.1.-)

Orthologs
- galactoside 3(4)-fucosyltransferase 3 (FUT3, K00716): human FUT3
- 4-galactosyl-N-acetylglucosaminide 3-alpha-L-fucosyltransferase (FUT9, K03663): human FUT9
- galactoside alpha-1,3-fucosyltransferase 4 (FUT4, K07632): human FUT4
- galactoside alpha-1,3-fucosyltransferase 5 (FUT5, K07633): human FUT5
- galactoside alpha-1,3-fucosyltransferase 6 (FUT6, K07634): human FUT6
